MNXR182762: TrnRxn_cpd30695

Reaction: 4-hydroxyphenylpropionic acid [side 1] = 4-hydroxyphenylpropionic acid [side 2]
Mass and charge balanced. Transport between compartments.
Compounds:
- 4-hydroxyphenylpropionic acid (MNXM487103; seedM:cpd30695)

The same reaction in each source database:
- ModelSEED rxn39155 (TrnRxn_cpd30695): 4-hydroxyphenylpropionic acid [inside] = 4-hydroxyphenylpropionic acid [outside]
